Automatic matches of the figure's words to Homo sapiens gene names (unchecked): MMP17, MMP16, MMP15, MMP21, MMP7, MMP19, TGFB2, MMP1, MMP14, MMP2, TGFB1, MMP20, MMP23B, MMP11, SERPINE1, PLAUR, TGFB3, MMP28, MMP25, PLG, MMP27, MMP24, MMP13, LTBP1, MMP3, MMP9, MMP10, MMP8, MMP12

Caption: (1) AhR pathway activation alters expression of both the uPA protease and PAI-1/2. TCDD induces expression of PAI-1 in mouse hepatoma cells and in the rat ovary (,). PAI-2 expression is enhanced by AhR-ligands in human breast epithelial cells, endometrial cells, lymphocytes, as well as in HEPG2, U937 monocytic and SCC-13 keratinocyte cell lines (–). (2) Expression of both uPA and tPA (tissue plasminogen activator) are increased by TCDD exposure in a rat model of ovulation (). (3) Several MMPs are targets of the AhR pathway, including MMP-1 in normal human keratinocytes and A2058 melanoma cells(,), MMP-2 and -9 in A2058 melanoma cells (), MMP-2, -9and -13 in the murine fetal heart (,) as well as in the regenerating zebrafish tailfin (). TCDD exposure also induced MMP-1, 3 and 13 in U937 macrophages and correlated with increased cell migration (), and in human endometrial cells (), and MMP-9 expression is induced in prostate cancer cells (). Further, in AhR−/− mouse embryo fibroblasts, MMP-2 activity is reduced (). (4) AhR regulates TGF-β levels as demonstrated in AhR−/− MEF where the total TGF-β levels were elevated resulting in decrease proliferation and increased apoptosis respectively. It has been recently determined that LTBP-1 (latent TGF-β binding protein) mediates the increase in TGF-β1 in AhR−/− MEF cells and is also responsible for activity of two proteases involved in TGF-β release, plasmin and elastase. Reduction in LTBP-1 increases the MMP-2 protease. (5) Two cathespins are down regulated in response to AhR activation. Cathespin B expression is reduced by TCDD in porcine thyrocytes (). Both TCDD exposure and a constitutively active AhR inhibits estrogen-induced cathespin D expression in MCF-7 cells.(,).
Paper: The aryl hydrocarbon receptor (AhR) pathway as a regulatory pathway for cell adhesion and matrix metabolism. Tiffany Kung, et al. Biochem Pharmacol. ;77(4):536-546. PMC2699768, F2
Pathway figure: Aryl hydrocarbon receptor (AhR) pathway as a regulatory pathway for cell adhesion and matrix metabolism
